The metabolic pathway of caffeine
Determination of Urinary Caffeine Metabolites as Biomarkers for Drug Metabolic Enzyme Activities. Hyeong Jun Kim, et al. Nutrients. 2019 Aug;11(8):1947. PMC6723199, F1

Automatic matches of the figure's words to Homo sapiens gene names (unchecked): CYP1A2, CYP2E1, NAT2, CYP2A6
